UMP biosynthesis via de novo pathway in Thiobacillus denitrificans (strain ATCC 25259 / T1)

Class: Pyrimidine metabolism

Sub-pathway: (S)-dihydroorotate from bicarbonate
Step 2 of 3: Aspartate carbamoyltransferase catalytic subunit, gene pyrB (Tbd_2582), UniProt Q3SFS1, EC 2.1.3.2
  carbamoyl phosphate + L-aspartate = N-carbamoyl-L-aspartate + phosphate + H(+) [RHEA:20013]
  Function: Catalyzes the condensation of carbamoyl phosphate and aspartate to form carbamoyl aspartate and inorganic phosphate, the committed step in the de novo pyrimidine nucleotide biosynthesis pathway.
  Evidence for the pathway: by sequence model

Sub-pathway: orotate from (S)-dihydroorotate (quinone route)
Step 1 of 1: Dihydroorotate dehydrogenase (quinone), gene pyrD (Tbd_0645), UniProt Q3SL21, EC 1.3.5.2
  (S)-dihydroorotate + a quinone = orotate + a quinol [RHEA:30187]
  Cofactors: FMN
  Location: Cell membrane; Peripheral membrane protein
  Function: Catalyzes the conversion of dihydroorotate to orotate with quinone as electron acceptor.
  Evidence for the pathway: by sequence model

Sub-pathway: UMP from orotate
Step 1 of 2: Orotate phosphoribosyltransferase, gene pyrE (Tbd_0255), UniProt Q3SM42, EC 2.4.2.10
  orotidine 5'-phosphate + diphosphate = orotate + 5-phospho-alpha-D-ribose 1-diphosphate [RHEA:10380]
  Cofactors: Mg(2+)
  Function: Catalyzes the transfer of a ribosyl phosphate group from 5-phosphoribose 1-diphosphate to orotate, leading to the formation of orotidine monophosphate (OMP).
  Evidence for the pathway: by sequence model
Step 2 of 2: Orotidine 5'-phosphate decarboxylase, gene pyrF (Tbd_0960), UniProt Q3SK77, EC 4.1.1.23
  orotidine 5'-phosphate + H(+) = UMP + CO2 [RHEA:11596]
  Function: Catalyzes the decarboxylation of orotidine 5'-monophosphate (OMP) to uridine 5'-monophosphate (UMP).
  Evidence for the pathway: by sequence model
